Source: MetaCyc pathway diagram

Processes:
1. HMP-PP + H+ + 4-methyl-5-(2-phosphooxyethyl)thiazole => thiamine phosphate + diphosphate
   catalysed by: 4-amino-2-methyl-5-phosphomethylpyrimidine kinase; YPL214C (inhibited by p-chloromercuribenzoate); ThiE (needs or is activated by Mg2+) (inhibited by ATP, diphosphate, phosphoenolpyruvate, UTP, ADP, acetyl phosphate, GTP, Nω-phosphocreatine, CTP); ThiE
2. H2O + thiamine phosphate => phosphate + thiamine
   catalysed by: RsgA; AT4G29530.1; AT5G32470
3. thiamine + ATP => AMP + H+ + thiamine diphosphate
   catalysed by: ThiN; YOR143C; thiamine pyrophosphokinase 2; thiamine pyrophosphokinase 1

Pathway name: thiamine diphosphate biosynthesis IV (eukaryotes)

Identifier: PWY-6908
